Schematic representation of the classic, alternative, and neural cholesterol clearance pathways of bile acid synthesis
Effects of bile acids on neurological function and disease. Matthew McMillin, et al. FASEB J. 2016 Nov;30(11):3658-3668. PMC5067249, F1

Schematic representation of the classic, alternative, and neural cholesterol clearance pathways of bile acid synthesis. The classic pathway of bile acid synthesis is initiated from cholesterol by CYP7A1, which leads to the formation of 7α-hydroxycholesterol which, after some metabolic reactions, interacts with CYP8B1 or CYP27A1 to form cholic acid or chenodeoxycholic acid. The alternative pathway of bile acid synthesis begins with the metabolism of cholesterol to 27-hydroxycholesterol via CYP27A1. 27-Hydroxysterol is subsequently metabolized by CYP7B1 which, after a few metabolic steps leads to the synthesis of CDCA. The final pathway depicted is the neural cholesterol clearance pathway, which is initiated by the formation of 24(S)-hydroxycholesterol from cholesterol by CYP46A1. 24(S)-hydroxycholesterol subsequently exits the brain and enters the bloodstream where it is metabolized by CYP39A1 in the liver to continue bile acid synthesis.

Possible Homo sapiens genes, matched automatically to the figure's text: CYP7A1, CYP46A1, CYP27A1, CYP7B1, CYP39A1, CYP8B1, BAS
